5-Methoxytryptamine
Mus musculus, Comparative Toxicogenomics Database, MeSH D008735

5-Methoxytryptamine results in decreased phosphorylation of protein:
- Ppp1r1b (PMID 11880652)

5-Methoxytryptamine results in increased phosphorylation of protein:
- Ppp1r1b (PMID 11880652)

5-Methoxytryptamine results in increased activity of protein:
- Taar1 (PMID 19725810)

Interactions in context:
- [5-Methoxytryptamine results in increased activity of TAAR1 protein] which results in increased abundance of Cyclic AMP (PMID 19725810)
